Caption: Schematic representation of the role of FER in the ABA signaling pathway. ABA directly represses ABI2 activity and releases activated SnRK2. Upon activation, SnRK2 induces expression of ABA-responsive genes and stomatal closure, inhibits H+-ATPase activity, and induces acidification of the cytosol, leading to inhibited cell growth. RALF and ABA increase the phosphorylation levels of FER, while FER activates ABI2 activity through the GEF1/4/10–ROP11/ARAC10 pathway, thereby inhibiting the ABA response []. FER also regulates ROS production through the GEF1/4/10-ROP11/ARAC10 pathway to regulate ABA-mediated stomatal closure []. ABI2 interacts with and dephosphorylates FER to suppress the FER–GEF–ROP pathway [].
Paper: FERONIA Receptor Kinase Integrates with Hormone Signaling to Regulate Plant Growth, Development, and Responses to Environmental Stimuli. Yinhuan Xie, et al. Int J Mol Sci. 2022 Apr;23(7):3730. PMC8998941, F2
Pathway figure: FERONIA Receptor Kinase Integrates with Hormone Signaling to Regulate Plant Growth, Development, and Responses to Environmental Stimuli
